MNXR120781: reaction in the MetaNetX namespace

Reaction: diphosphate + a long-chain fatty-acyl adenylate ester = ATP + a long-chain fatty acid
Not balanced or not checked.

The same reaction in each source database:
- MetaCyc RXN-17251: a long-chain fatty acid + ATP + H+ => a long-chain fatty-acyl adenylate ester + diphosphate
- ModelSEED rxn48076: ATP + Long-Chain-Fatty-Acids = PPi + Long-chain-fatty-acyl-AMPs
